OptFlux repository model iJK849: purine degradation
Organism: an organism that the file does not name
1 reaction.

reaction | equation | compartment | EC | gene rule | PMID
AMPD: AMP deaminase | AMP C10H12N5O7P + H2O => Ammonia + IMP C10H11N4O8P | cytosol | - | - | -